papla-GEM: ABC transporters
Organism: Papiliotrema laurentii
10 reactions and 1 gene.

reaction | equation | compartment | EC | gene rule | PMID
fatty acyl-CoA transport via ABC system (C12:0) | ATP [cytoplasm] + H2O [cytoplasm] + lauroyl-CoA [cytoplasm] => ADP [cytoplasm] + H+ [cytoplasm] + lauroyl-CoA [peroxisome] + phosphate [cytoplasm] | several | - | PAPLA_00910 and PAPLA_00910 | -
fatty acyl-CoA transport via ABC system (C14:0) | ATP [cytoplasm] + H2O [cytoplasm] + myristoyl-CoA [cytoplasm] => ADP [cytoplasm] + H+ [cytoplasm] + myristoyl-CoA [peroxisome] + phosphate [cytoplasm] | several | - | PAPLA_00910 and PAPLA_00910 | -
fatty acyl-CoA transport via ABC system (C16:0) | ATP [cytoplasm] + H2O [cytoplasm] + palmitoyl-CoA [cytoplasm] => ADP [cytoplasm] + H+ [cytoplasm] + palmitoyl-CoA [peroxisome] + phosphate [cytoplasm] | several | - | PAPLA_00910 and PAPLA_00910 | -
fatty acyl-CoA transport via ABC system (C16:1) | ATP [cytoplasm] + H2O [cytoplasm] + palmitoleoyl-CoA(4-) [cytoplasm] => ADP [cytoplasm] + H+ [cytoplasm] + phosphate [cytoplasm] + palmitoleoyl-CoA(4-) [peroxisome] | several | - | PAPLA_00910 and PAPLA_00910 | -
fatty acyl-CoA transport via ABC system (C18:0) | ATP [cytoplasm] + H2O [cytoplasm] + stearoyl-CoA [cytoplasm] => ADP [cytoplasm] + H+ [cytoplasm] + phosphate [cytoplasm] + stearoyl-CoA [peroxisome] | several | - | PAPLA_00910 and PAPLA_00910 | -
fatty acyl-CoA transport via ABC system (C18:1) | ATP [cytoplasm] + H2O [cytoplasm] + oleoyl-CoA [cytoplasm] => ADP [cytoplasm] + H+ [cytoplasm] + oleoyl-CoA [peroxisome] + phosphate [cytoplasm] | several | - | PAPLA_00910 and PAPLA_00910 | -
fatty acyl-CoA transport via ABC system (C20:0) | ATP [cytoplasm] + H2O [cytoplasm] + icosanoyl-CoA [cytoplasm] => ADP [cytoplasm] + H+ [cytoplasm] + phosphate [cytoplasm] + icosanoyl-CoA [peroxisome] | several | - | PAPLA_00910 and PAPLA_00910 | -
fatty acyl-CoA transport via ABC system (C22:0) | ATP [cytoplasm] + H2O [cytoplasm] + docosanoyl-CoA [cytoplasm] => ADP [cytoplasm] + H+ [cytoplasm] + phosphate [cytoplasm] + docosanoyl-CoA [peroxisome] | several | - | PAPLA_00910 and PAPLA_00910 | -
fatty acyl-CoA transport via ABC system (C24:0) | ATP [cytoplasm] + H2O [cytoplasm] + tetracosanoyl-CoA [cytoplasm] => ADP [cytoplasm] + H+ [cytoplasm] + phosphate [cytoplasm] + tetracosanoyl-CoA [peroxisome] | several | - | PAPLA_00910 and PAPLA_00910 | -
fatty acyl-CoA transport via ABC system (C26:0) | ATP [cytoplasm] + H2O [cytoplasm] + hexacosanoyl-CoA [cytoplasm] => ADP [cytoplasm] + H+ [cytoplasm] + hexacosanoyl-CoA [peroxisome] + phosphate [cytoplasm] | several | - | PAPLA_00910 and PAPLA_00910 | -